Organism: Homo sapiens

Complexes listed under this subunit:
- [this subunit], HGF [PDB; PDB:4d3c]
- [this subunit] x2 [PDB; PDB:1a4k, PDB:1a4j]
- IL2RA x3, [this subunit] x3 [PDB; PDB:3iu3]
- [this subunit] x2, S6C4S0 x2 [PDB; PDB:4nm4]
- [this subunit] x2, IGHE x2, FCER1A [PDB; PDB:8c1c]
- [this subunit] x2, CDH6 x2, S6B291 x2 [PDB; PDB:5veb]
- [this subunit] x2, IGHM x2, CD79A, CD79B [PDB; PDB:7xq8]
- [this subunit] x2,  x2 [PDB; PDB:6n2x, PDB:1n0x, PDB:6n32]
- [this subunit] x2, Q6N089 x2 [PDB; PDB:3qct, PDB:3qcv, PDB:5ewi, PDB:3qcu]
- [this subunit] x2, S6B291 x2 [PDB; PDB:6azl, PDB:6ayn, PDB:6azk, PDB:6au5, PDB:6axp]
- IgE - Ig kappa immunoglobulin complex, constant regions: [this subunit] x2, IGHE x2 [ComplexPortal; PMID 14755292, 20176268]
- IgD - Ig kappa immunoglobulin complex, constant regions: [this subunit] x2, IGHD x2 [ComplexPortal; PMID 14755292, 20176268]
- IgM - Ig kappa immunoglobulin complex, constant regions: [this subunit] x2, IGHM x2 [ComplexPortal; PMID 14755292, 20176268]
- IgG2 - Ig kappa immunoglobulin complex, constant regions: [this subunit] x2, IGHG2 x2 [ComplexPortal; PMID 14755292, 20176268]
- IgG3 - Ig kappa immunoglobulin complex, constant regions: [this subunit] x2, IGHG3 x2 [ComplexPortal; PMID 14755292, 20176268]
- IgA2 - Ig kappa immunoglobulin complex, constant regions: [this subunit] x2, IGHA2 x2 [ComplexPortal; PMID 14755292, 20176268]
- IgA1 - Ig kappa immunoglobulin complex, constant regions: [this subunit] x2, IGHA1 x2 [ComplexPortal; PMID 14755292, 20176268]
- IgG4 - Ig kappa immunoglobulin complex, constant regions: [this subunit] x2, IGHG4 x2 [ComplexPortal; PMID 14755292, 20176268]

Subunit: IGKC